Curated chemical-gene interactions, Comparative Toxicogenomics Database (part 2 of 3)
Organism: Rattus norvegicus

- [[Myristic Acid co-treated with Glutamic Acid co-treated with malic acid] results in decreased ATP biosynthetic process] which results in decreased abundance of the compound, in Muscle, Skeletal, Mitochondria (PMID 31629068)
- [[oligomycin A co-treated with Glutamic Acid co-treated with malic acid] results in decreased ATP biosynthetic process] which results in decreased abundance of the compound, in Muscle, Skeletal, Mitochondria (PMID 31629068)
- [tetrabromobisphenol A affects ATP biosynthetic process] which affects the abundance of the compound, in Insulin-Secreting Cells, Cell Line (PMID 28301301)
- [Caffeine results in increased ATP-dependent activity] which results in increased hydrolysis of the compound, in Kidney (PMID 37865952)
- Haloperidol inhibits the reaction [[potassium bromate results in increased ATP-dependent activity] which results in increased hydrolysis of the compound], in Kidney (PMID 37865952)
- naringin inhibits the reaction [[Caffeine results in increased ATP-dependent activity] which results in increased hydrolysis of the compound], in Kidney (PMID 37865952)
- naringin inhibits the reaction [[[potassium bromate co-treated with Caffeine] results in increased ATP-dependent activity] which results in increased hydrolysis of the compound], in Kidney (PMID 37865952)
- naringin inhibits the reaction [[potassium bromate results in increased ATP-dependent activity] which results in increased hydrolysis of the compound], in Kidney (PMID 37865952)
- [[potassium bromate co-treated with Caffeine] results in increased ATP-dependent activity] which results in increased hydrolysis of the compound, in Kidney (PMID 37865952)
- [potassium bromate results in increased ATP-dependent activity] which results in increased hydrolysis of the compound, in Kidney (PMID 37865952)
- [1,2-diacetylbenzene affects ATP metabolic process] which results in decreased abundance of the compound, in Neuroglia, Cells, Cultured (PMID 37981056)
- [2-butenal affects ATP metabolic process] which results in decreased abundance of the compound, in Liver (PMID 33749501)
- [[3,3',4',5,6,7,8-heptamethoxyflavone co-treated with Colforsin] affects ATP metabolic process] which results in increased abundance of the compound, in Neuroglia, Cell Line, Tumor, Intracellular Space (PMID 31195342)
- 3,8-dihydroxy-6H-dibenzo(b,d)pyran-6-one inhibits the reaction [[Doxorubicin results in decreased ATP metabolic process] which results in decreased abundance of the compound], in Myoblasts, Cardiac, Cell Line, Transformed (PMID 39725191)
- 3-methyladenine inhibits the reaction [Paclitaxel inhibits the reaction [[Cadmium affects ATP metabolic process] which results in decreased abundance of the compound]], in Cerebral Cortex, Neurons, Cells, Cultured (PMID 26582496)
- [4-fluoromethamphetamine affects ATP metabolic process] which results in decreased abundance of the compound, in Hepatocytes, Cells, Cultured, Intracellular Space (PMID 34655687)
- 4-phenylbutyric acid inhibits the reaction [Acrylamide promotes the reaction [[elaidic acid affects ATP metabolic process] which results in decreased abundance of the compound]], in Hepatic Stellate Cells, Cell Line, Transformed, Mitochondria (PMID 38740238)
- 4-phenylbutyric acid inhibits the reaction [elaidic acid promotes the reaction [[Acrylamide affects ATP metabolic process] which results in decreased abundance of the compound]], in Hepatic Stellate Cells, Cell Line, Transformed, Mitochondria (PMID 38740238)
- 7,3'-dihydroxy-4'-methoxyisoflavone inhibits the reaction [[triptolide affects ATP metabolic process] which results in decreased abundance of the compound], in Embryo, Mammalian, Heart, Myocytes, Cardiac, Cell Line (PMID 36436616)
- [ABCC2 protein affects ATP metabolic process] which results in decreased abundance of the compound, in Jejunum (PMID 25450747)
- Acetylcysteine inhibits the reaction [[Isoxazoles affects ATP metabolic process] which results in decreased abundance of the compound], in Muscle Fibers, Skeletal, Cell Line (PMID 28942197)
- [Acrolein affects ATP metabolic process] which results in decreased abundance of the compound, in Brain, Mitochondria (PMID 34238125)
- [Acrylamide affects ATP metabolic process] which results in decreased abundance of the compound, in Hepatic Stellate Cells, Cell Line, Transformed, Mitochondria (PMID 38740238)
- Acrylamide promotes the reaction [[elaidic acid affects ATP metabolic process] which results in decreased abundance of the compound], in Hepatic Stellate Cells, Cell Line, Transformed, Mitochondria (PMID 38740238)
- Amlodipine inhibits the reaction [[Iohexol affects ATP metabolic process] which results in decreased abundance of the compound], in Kidney (PMID 36207783)
- [amyloid beta-protein (1-42) results in increased ATP metabolic process] which results in decreased abundance of the compound, in Hippocampus (PMID 35868426)
- arginyl-2,'6'-dimethyltyrosyl-lysyl-phenylalaninamide inhibits the reaction [[aristolochic acid I results in decreased ATP metabolic process] which results in decreased abundance of the compound], in Kidney Tubules, Proximal, Epithelial Cells, Cell Line, Transformed, Mitochondria (PMID 31884831)
- [aristolochic acid I results in decreased ATP metabolic process] which results in decreased abundance of the compound, in Kidney Tubules, Proximal, Epithelial Cells, Cell Line, Transformed, Mitochondria (PMID 31884831)
- [Arsenic affects ATP metabolic process] which results in decreased abundance of the compound, in Hepatocytes, Intracellular Space (PMID 25062976)
- Atractyloside inhibits the reaction [cilnidipine inhibits the reaction [[Iohexol affects ATP metabolic process] which results in decreased abundance of the compound]], in Kidney (PMID 36207783)
- Atractyloside promotes the reaction [[Iohexol affects ATP metabolic process] which results in decreased abundance of the compound], in Kidney (PMID 36207783)
- [Azure A affects ATP metabolic process] which results in decreased abundance of the compound, in Mitochondria (PMID 33775737)
- [Azure A affects ATP metabolic process] which results in decreased abundance of the compound, in Hepatocytes, Cells, Cultured (PMID 33775737)
- [Benzene affects ATP metabolic process] which affects the abundance of the compound, in Pituitary Gland, Cells, Cultured (PMID 27853917)
- [Benzo(a)pyrene affects ATP metabolic process] which results in decreased abundance of the compound, in Hippocampus (PMID 32619457)
- [bicalutamide affects ATP metabolic process] which results in decreased abundance of the compound, in Mesangial Cells, Cell Line, Mitochondria (PMID 35151640)
- [Bleomycin affects ATP metabolic process] which results in decreased abundance of the compound, in Lung (PMID 37163307)
- [[cadmium acetate results in increased abundance of Cadmium] which affects ATP metabolic process] which results in decreased abundance of the compound, in Testis (PMID 33404196)
- [Cadmium affects ATP metabolic process] which results in decreased abundance of the compound, in Kidney, Cell Line, Transformed, Mitochondria (PMID 39025289)
- [Cadmium affects ATP metabolic process] which results in decreased abundance of the compound, in Cerebral Cortex, Neurons, Cells, Cultured (PMID 26582496)
- [[Cadmium Chloride results in increased abundance of Cadmium] which affects ATP metabolic process] which results in decreased abundance of the compound, in Fetus, Cerebral Cortex, Neurons, Cells, Cultured, Intracellular Space (PMID 36527706)
- [[Cadmium Chloride results in increased abundance of Cadmium] which affects ATP metabolic process] which results in decreased abundance of the compound, in PC12 Cells, Intracellular Space (PMID 36527706)
- [Cadmium Chloride results in increased ATP metabolic process] which results in increased hydrolysis of the compound, in Lymphocytes (PMID 25064450)
- Cadmium promotes the reaction [[Dietary Fats affects ATP metabolic process] which results in decreased abundance of the compound] (PMID 39142430)
- Cadmium promotes the reaction [[Palmitic Acid affects ATP metabolic process] which results in decreased abundance of the compound], in Liver, Cell Line, Transformed (PMID 39142430)
- [cernilton affects ATP metabolic process] which results in increased abundance of the compound, in Muscles (PMID 6537126)
- [Chlorpyrifos affects ATP metabolic process] which affects the abundance of the compound, in Brain (PMID 35448458)
- [Chlorpyrifos affects ATP metabolic process] which results in decreased abundance of the compound, in Fetus, Mesencephalon, Dopaminergic Neurons, Cell Line, Transformed (PMID 29859868)
- cilnidipine inhibits the reaction [[Iohexol affects ATP metabolic process] which results in decreased abundance of the compound], in Kidney (PMID 36207783)
- [Cisplatin affects ATP metabolic process] which results in decreased abundance of the compound, in Ovary (PMID 36567042)
- [Clomipramine affects ATP metabolic process] which results in decreased abundance of the compound, in Hepatocytes, Cells, Cultured (PMID 37217012)
- [Clomipramine affects the reaction [[Glutamic Acid co-treated with malic acid] affects ATP metabolic process]] which results in decreased abundance of the compound, in Liver, Mitochondria (PMID 37217012)
- [Clomipramine affects the reaction [Succinic Acid affects ATP metabolic process]] which results in decreased abundance of the compound, in Liver, Mitochondria (PMID 37217012)
- [Colforsin affects ATP metabolic process] which results in increased abundance of the compound, in Neuroglia, Cell Line, Tumor, Intracellular Space (PMID 31195342)
- [Cycloheximide affects ATP metabolic process] which results in decreased abundance of the compound, in Pituitary Gland, Cells, Cultured (PMID 27853917)
- [diallyl trisulfide affects ATP metabolic process] which results in increased abundance of the compound, in Hepatocytes, Intracellular Space (PMID 25062976)
- diallyl trisulfide inhibits the reaction [[Arsenic affects ATP metabolic process] which results in decreased abundance of the compound], in Hepatocytes, Intracellular Space (PMID 25062976)
- [Dietary Fats affects ATP metabolic process] which results in decreased abundance of the compound (PMID 39142430)
- [Dietary Fats affects ATP metabolic process] which results in increased abundance of the compound, in Hepatocytes, Mitochondria (PMID 35603999)
- [Dietary Fats results in increased ATP metabolic process] which results in decreased abundance of the compound, in Liver (PMID 30643537)
- [Diethylhexyl Phthalate affects ATP metabolic process] which affects the abundance of the compound, in Pituitary Gland, Cells, Cultured (PMID 27853917)
- [Doxorubicin affects ATP metabolic process] which results in decreased abundance of the compound, in Myocardium (PMID 34358621)
- [Doxorubicin affects ATP metabolic process] which results in decreased abundance of the compound, in Heart, Myoblasts, Cell Line (PMID 35093381)
- [Doxorubicin affects ATP metabolic process] which results in decreased abundance of the compound, in Heart (PMID 35093381)
- [Doxorubicin affects ATP metabolic process] which results in decreased abundance of the compound, in Myocytes, Cardiac, Cell Line, Transformed (PMID 36805482)
- [Doxorubicin affects ATP metabolic process] which results in decreased abundance of the compound, in Myocytes, Cardiac, Cell Line (PMID 39089415)
- [Doxorubicin results in decreased ATP metabolic process] which results in decreased abundance of the compound, in Myoblasts, Cardiac, Cell Line, Transformed (PMID 39725191)
- [elaidic acid affects ATP metabolic process] which results in decreased abundance of the compound, in Hepatic Stellate Cells, Cell Line, Transformed, Mitochondria (PMID 38740238)
- elaidic acid promotes the reaction [[Acrylamide affects ATP metabolic process] which results in decreased abundance of the compound], in Hepatic Stellate Cells, Cell Line, Transformed, Mitochondria (PMID 38740238)
- [ENDOG protein affects ATP metabolic process] which affects the abundance of the compound, in Myoblasts, Cardiac, Cells, Cultured, Mitochondria (PMID 35798905)
- er-xian decoction inhibits the reaction [[Cisplatin affects ATP metabolic process] which results in decreased abundance of the compound], in Ovary (PMID 36567042)
- Estradiol inhibits the reaction [[Cisplatin affects ATP metabolic process] which results in decreased abundance of the compound], in Ovary (PMID 36567042)
- EXOG protein inhibits the reaction [[Rotenone affects ATP metabolic process] which results in decreased abundance of the compound], in PC12 Cells, Mitochondria (PMID 33515431)
- ferulic acid inhibits the reaction [[[sodium arsenite results in increased abundance of Arsenic] which affects ATP metabolic process] which results in decreased abundance of the compound], in Myocardium, Intracellular Space (PMID 31584213)
- [Galactose co-treated with Glucose deficiency] promotes the reaction [[Isoxazoles affects ATP metabolic process] which results in decreased abundance of the compound], in Muscle Fibers, Skeletal, Cell Line (PMID 28942197)
- HK2 protein affects the reaction [KLF5 protein affects the reaction [qiangxin inhibits the reaction [[Doxorubicin affects ATP metabolic process] which results in decreased abundance of the compound]]], in Myocytes, Cardiac, Cell Line, Transformed (PMID 36805482)
- honokiol inhibits the reaction [[Thioacetamide affects ATP metabolic process] which results in increased abundance of the compound], in Hippocampus, Mitochondria (PMID 33522075)
- [Hydrogen Peroxide affects ATP metabolic process] which results in decreased abundance of the compound, in Retina, Cell Line, Transformed, Intracellular Space (PMID 36639873)
- [Iohexol affects ATP metabolic process] which results in decreased abundance of the compound, in Kidney (PMID 36207783)
- [Isoproterenol affects ATP metabolic process] which results in decreased abundance of the compound, in Heart, Mitochondria (PMID 32865837)
- [Isoproterenol affects ATP metabolic process] which results in decreased abundance of the compound, in Corpus Striatum, Mitochondria (PMID 32865837)
- [Isoproterenol affects ATP metabolic process] which results in decreased abundance of the compound, in Heart (PMID 35305975)
- [Isoproterenol affects ATP metabolic process] which results in increased abundance of the compound, in Blood, Mitochondria (PMID 32865837)
- [Isoxazoles affects ATP metabolic process] which results in decreased abundance of the compound, in Muscle Fibers, Skeletal, Cell Line, Mitochondria (PMID 28942197)
- KLF5 protein affects the reaction [qiangxin inhibits the reaction [[Doxorubicin affects ATP metabolic process] which results in decreased abundance of the compound]], in Myocytes, Cardiac, Cell Line, Transformed (PMID 36805482)
- KN 93 inhibits the reaction [[Iohexol affects ATP metabolic process] which results in decreased abundance of the compound], in Kidney (PMID 36207783)
- [lead acetate affects ATP metabolic process] which results in decreased abundance of the compound, in Hippocampus (PMID 29797346)
- [lead acetate affects ATP metabolic process] which results in decreased abundance of the compound, in Frontal Lobe (PMID 29797346)
- [lenvatinib results in increased ATP metabolic process] which results in decreased abundance of the compound, in Myoblasts, Cardiac, Cell Line (PMID 34019861)
- Linoleic Acids, Conjugated inhibits the reaction [[Acrolein affects ATP metabolic process] which results in decreased abundance of the compound], in Brain, Mitochondria (PMID 34238125)
- [malealdehyde affects ATP metabolic process] which results in decreased abundance of the compound, in Hepatocytes, Cells, Cultured (PMID 32544017)
- Melatonin inhibits the reaction [[Doxorubicin affects ATP metabolic process] which results in decreased abundance of the compound], in Heart, Myoblasts, Cell Line (PMID 35093381)
- [Metformin affects ATP metabolic process] which affects the abundance of the compound, in Brain (PMID 35448458)
- Metformin affects the reaction [[Chlorpyrifos affects ATP metabolic process] which affects the abundance of the compound], in Brain (PMID 35448458)
- [Methylnitronitrosoguanidine results in increased ATP metabolic process] which results in decreased abundance of the compound, in Hippocampus (PMID 22639866)
- MFN2 protein affects the reaction [[Hydrogen Peroxide affects ATP metabolic process] which results in decreased abundance of the compound], in Retina, Cell Line, Transformed, Intracellular Space (PMID 36639873)
- Micafungin inhibits the reaction [[Doxorubicin affects ATP metabolic process] which results in decreased abundance of the compound], in Myocytes, Cardiac, Cell Line (PMID 39089415)
- MitoTEMPO inhibits the reaction [[Cadmium affects ATP metabolic process] which results in decreased abundance of the compound], in Kidney, Cell Line, Transformed, Mitochondria (PMID 39025289)
- [Monocrotaline affects ATP metabolic process] which results in decreased abundance of the compound, in Lung (PMID 39127353)
- [N-acetylglutamic acid affects ATP metabolic process] which results in decreased abundance of the compound, in Brain, Mitochondria (PMID 37871522)
- [N-acetylmethionine affects ATP metabolic process] which results in decreased abundance of the compound, in Brain, Mitochondria (PMID 37871522)
- Nifedipine inhibits the reaction [[Iohexol affects ATP metabolic process] which results in decreased abundance of the compound], in Kidney (PMID 36207783)
- [Nitroprusside affects ATP metabolic process] which results in decreased abundance of the compound, in Liver, Hepatocytes, Cells, Cultured (PMID 9108260)
- [N-Methylaspartate results in increased ATP metabolic process] which results in decreased abundance of the compound, in Retina (PMID 16903875)
- N-(oxo-5,6-dihydrophenanthridin-2-yl)-N,N-dimethylacetamide hydrochloride inhibits the reaction [[N-Methylaspartate results in increased ATP metabolic process] which results in decreased abundance of the compound], in Retina (PMID 16903875)
- N-(oxo-5,6-dihydrophenanthridin-2-yl)-N,N-dimethylacetamide hydrochloride inhibits the reaction [[[Oxygen deficiency co-treated with Blood Glucose deficiency] results in increased ATP metabolic process] which results in decreased abundance of the compound], in Lung (PMID 25221900)
- NRF1 protein affects the reaction [7,3'-dihydroxy-4'-methoxyisoflavone inhibits the reaction [[triptolide affects ATP metabolic process] which results in decreased abundance of the compound]], in Embryo, Mammalian, Heart, Myocytes, Cardiac, Cell Line (PMID 36436616)
- [obeticholic acid affects ATP metabolic process] which results in decreased abundance of the compound, in Hepatocytes, Cells, Cultured (PMID 35267068)
- olaparib affects the reaction [[Hydrogen Peroxide affects ATP metabolic process] which results in decreased abundance of the compound], in Retina, Cell Line, Transformed, Intracellular Space (PMID 36639873)
- [osimertinib affects ATP metabolic process] which results in decreased abundance of the compound, in Heart Ventricles, Muscle Cells, Cells, Cultured (PMID 38734218)
- [[Oxygen deficiency co-treated with Oxygen] results in increased ATP metabolic process] which results in decreased abundance of the compound, in Myocardium (PMID 34358556)
- pachymic acid inhibits the reaction [[Bleomycin affects ATP metabolic process] which results in decreased abundance of the compound], in Lung (PMID 37163307)
- Paclitaxel inhibits the reaction [[Cadmium affects ATP metabolic process] which results in decreased abundance of the compound], in Cerebral Cortex, Neurons, Cells, Cultured (PMID 26582496)
- [Palmitic Acid affects ATP metabolic process] which results in decreased abundance of the compound, in Liver, Cell Line, Transformed (PMID 39142430)
- [[PDGFB protein binds to PDGFB protein] which affects ATP metabolic process] which results in decreased abundance of the compound, in Pulmonary Artery, Myocytes, Smooth Muscle, Cells, Cultured (PMID 39127353)
- [perfluorooctanoic acid affects ATP metabolic process] which results in decreased abundance of the compound, in Liver, Mitochondria (PMID 25586001)
- [perfluorooctanoic acid affects ATP metabolic process] which results in decreased abundance of the compound, in Brain, Mitochondria (PMID 25586001)
- Phosphocreatine inhibits the reaction [[Doxorubicin affects ATP metabolic process] which results in decreased abundance of the compound], in Myocardium (PMID 34358621)
- Plant Extracts inhibits the reaction [[Dietary Fats results in increased ATP metabolic process] which results in decreased abundance of the compound], in Liver (PMID 30643537)
- Poly G inhibits the reaction [[Silicon Dioxide affects ATP metabolic process] which results in decreased abundance of the compound], in Lung (PMID 38523403)
- [[Potassium Dichromate results in increased abundance of chromium hexavalent ion] which affects ATP metabolic process] which results in decreased abundance of the compound, in Testis (PMID 36849043)
- Pramipexole inhibits the reaction [[amyloid beta-protein (1-42) results in increased ATP metabolic process] which results in decreased abundance of the compound], in Hippocampus (PMID 35868426)
- puerarin inhibits the reaction [[[cadmium acetate results in increased abundance of Cadmium] which affects ATP metabolic process] which results in decreased abundance of the compound], in Testis (PMID 33404196)
- puerarin inhibits the reaction [[[Cadmium Chloride results in increased abundance of Cadmium] which affects ATP metabolic process] which results in decreased abundance of the compound], in Fetus, Cerebral Cortex, Neurons, Cells, Cultured, Intracellular Space (PMID 36527706)
- puerarin inhibits the reaction [[[Cadmium Chloride results in increased abundance of Cadmium] which affects ATP metabolic process] which results in decreased abundance of the compound], in PC12 Cells, Intracellular Space (PMID 36527706)
- [PX-102 affects ATP metabolic process] which results in decreased abundance of the compound, in Hepatocytes, Cells, Cultured (PMID 35267068)
- pyrvinium inhibits the reaction [[Isoproterenol affects ATP metabolic process] which results in decreased abundance of the compound], in Heart (PMID 35305975)
- qiangxin inhibits the reaction [[Doxorubicin affects ATP metabolic process] which results in decreased abundance of the compound], in Myocytes, Cardiac, Cell Line, Transformed (PMID 36805482)

Compound: Adenosine Triphosphate (MeSH D000255)
